# uvrBA

Organism: Bacillus subtilis 168
Source: DBTBS 4.1

Genes
Genes Synonyms Direction Genome position Function COG ID
uvrB uvrA - 3612945..3614930 COG0556L
uvrA
- 3610064..3612937 COG0178L

Operon evidence: Genome analysis
Reference:

Promoters

Binding factor Regulation Location Absolute position Binding seq.(cis-element) Experimental evidence
LexA Negative ND 3615004..3615027 ACCACCGAACTTTAGTTCGTATTT Cheo DL, et al. (1991): DB RG DP
Lovett CM Jr, et al (1993): GS
Winterling KW, et al. (1998): GS
Au N, et al. (2005): GS AR DB
Groban ES, et al. (2005): GS

Terminator

Terminator sequence Absolute position Position from stop codon Free energy [kcal/mol] Downstream of
GGACAGCTTGTCGGCAAGTCCATCCTTGGGCTTAGCAGGCAAGCTTTTTCTTTACGGCA
     >>>>>>>>>>>>>>>>>    <<<<<<<<<<<<<<<<<<
3610003..3610041
23..61
-23.2
uvrA
